Pathway: L-tryptophan degradation via pyruvate pathway
Organism: Caldanaerobacter subterraneus subsp. tengcongensis (strain DSM 15242 / JCM 11007 / NBRC 100824 / MB4) (Thermoanaerobacter tengcongensis)

Class: Amino-acid degradation

Sub-pathway: indole and pyruvate from L-tryptophan
Step 1 of 1: Tryptophanase, gene tnaA (TTE1602), UniProt Q8R9K5, EC 4.1.99.1
  L-tryptophan + H2O = indole + pyruvate + NH4(+) [RHEA:19553]
  Cofactors: pyridoxal 5'-phosphate
  Evidence for the pathway: by sequence model
